Ganglioside SM1b(d18:0)

SwissLipids class SLM:000758376.
Synonyms: SO3-3-beta-D-galactosyl-(1->3)-N-acetyl-beta-D-galactosaminyl-(1->4)-beta-D-galactosyl-(1->4)-beta-D-glucosyl-(1<->1')-ceramide(d18:0)(1-)
Parent class: SO3-3-beta-D-galactosyl-(1->3)-N-acetyl-beta-D-galactosaminyl-(1->4)-beta-D-galactosyl-(1->4)-beta-D-glucosyl-(11')-ceramide(1-)
Formula: C45H80N2O26SR
SMILES: O[C@H]1[C@H](O[C@@H](O[C@@H]2[C@H]([C@H](O[C@@H]3[C@H](O)[C@H]([C@H](O[C@@H]4[C@H](O[C@@H](OC[C@@H]([C@@H](CCCCCCCCCCCCCCC)O)NC(=O)*)[C@@H]([C@H]4O)O)CO)O[C@@H]3CO)O)O[C@H](CO)[C@@H]2O)NC(C)=O)[C@@H]([C@H]1OS(=O)(=O)[O-])O)CO
ChEBI: CHEBI:142167
Lipid structures in the class: 85